OptFlux repository model iTZ479: Thiamine Biosynthesis
Organism: Thermotoga maritima MSB8
6 reactions and 3 genes.

reaction | equation | compartment | EC | gene rule | PMID
AHMMPS: 4-amino-5-hydroxymethyl-2-methylpyrimidine synthetase | 5-amino-1-(5-phospho-D-ribosyl)imidazole + 2 H+ -> 4-Amino-5-hydroxymethyl-2-methylpyrimidine + Glycolaldehyde + Phosphate | cytoplasm | - | TM_0788 | -
HMPK1: hydroxymethylpyrimidine kinase (ATP) | 4-Amino-5-hydroxymethyl-2-methylpyrimidine + ATP -> 4-Amino-2-methyl-5-phosphomethylpyrimidine + ADP + H+ | cytoplasm | 2.7.1.49 | TM_0790 | -
PMPK: phosphomethylpyrimidine kinase | 4-Amino-2-methyl-5-phosphomethylpyrimidine + ATP -> 2-Methyl-4-amino-5-hydroxymethylpyrimidine diphosphate + ADP | cytoplasm | 2.7.4.7 | TM_0790 | -
TMPPP: thiamine-phosphate diphosphorylase | 2-Methyl-4-amino-5-hydroxymethylpyrimidine diphosphate + 4-Methyl-5-(2-phosphoethyl)-thiazole + H+ -> Diphosphate + Thiamin monophosphate | cytoplasm | 2.5.1.3 | - | -
TMPKr: thiamine-phosphate kinase | ATP + Thiamin monophosphate <-> ADP + Thiamine diphosphate | cytoplasm | - | - | -
THZPSN: thiazole phosphate synthesis | ATP + L-Cysteine + 1-deoxy-D-xylulose 5-phosphate + L-Tyrosine -> 4-Hydroxy-benzyl alcohol + 4-Methyl-5-(2-phosphoethyl)-thiazole + L-Alanine + AMP + CO2 + H+ + H2O + Diphosphate | cytoplasm | - | TM_1267 | -

Genes: TM_0788, TM_0790, TM_1267